Pathway figure: Reelin signaling pathway in Golgi Dynamics and morphology
Paper: Golgi Complex Dynamics and Its Implication in Prevalent Neurological Disorders. Mario O. Caracci, et al. Front Cell Dev Biol. 2019;7:75. PMC6514153, F3
Candidate Homo sapiens genes, from OCR of the figure and alias matching: SRC, DAB1, CLASP2, RAC1, CDC42, GSK3B, LIMK1, VLDLR
Candidate Mus musculus genes, from OCR of the figure and alias matching: Src, Dab1, Clasp2, Rac1, Cdc42, Gsk3b, Limk1, Vldlr

Caption: Reelin signaling pathway in Golgi Dynamics and morphology. Reelin binds its receptors ApoER2 and VLDLR triggering the phosphorylation of Dab1 by Src Family Kinases. pDab1 activates PI3K/AKT resulting in (1) phosphorylation and inactivation of GSK3β. Inactivated pGSK3β is not able to phosphorylate CLASP2, releasing it from GCC185. Unphosphorylated CLASP2 can bind pDab1 and GCC185, not bound to the microtubules, leads to dismantling of Golgi ribbon morphology. pDab1 via PI3K and ITSN activates Cdc42. The Cdc42/Rac1 GEF αPix/Cool2 has been involved in Reelin-induced Golgi translocation after axon specification (not shown in the figure) and deployment to the apical dendrite. (2) Active Cdc42 and Rac1 induce the positioning of microtubule-associated Golgi vesicles possibly via regulation that involves dynein and microtubule-associated Lis1, necessary for Golgi translocation and deployment. Besides, Reelin signaling promotes the formation of dynamic plus end microtubules labeled with EB3. (3) Also, Cdc42/Rac1 activate LIMK1 that phosphorylates and inactivates cofilin, leading to actin fiber formation, required for Golgi deployment and possibly GOPs formation. (4) Furthermore, active Cdc42 could regulate Golgi transport by reducing COPI retrograde trafficking and promoting tubular Golgi formation at the TGN. (5) Src also phosphorylates NMDAR, increasing Ca2+ influx and activating CAMKII, which phosphorylates CREB and, together with CBP regulates gene expression, thus, conceivably inducing genes to promote enhanced secretion and possibly GOP biogenesis.
